# Giant Cell Glioblastoma
Organism: Homo sapiens
Source: DisGeNet, disease

Members (73):
- APC, BCHE, BHLHE40, BMI1, BRD2, BRD4, CD9, CDK6, CHI3L1, CSTA, CSTB, CTNND2, CTSB, CTSK, CXCL8, DUSP6, EGF, EGFR, FAT1, FGFR1, FGFR3, FN1, FOSL2, GDNF, GSTT1, H2AX, H3-3A, H3C11, HES1, HEY1, HIF1A, IDH1, IFNA2, IL1B, IL2, JAG1, JAG2, LTBP4, LZTR1, MDM4, MET, MGMT, MMP2, MMP9, MYC, NCOR1, NDRG1, NF1, NFKBIA, NOTCH1
- NOTCH2, NOTCH3, PIM1, PML, POLK, PPARG, PRKN, PROM1, PTK2, RECK, RUNX1, RUNX3, SEPTIN14, SUZ12, TACC1, TACC3, TES, TGM2, TNFSF10, TP53, VEGFA, WT1, ZBTB7A